Reaction: Octadecanoyl-ACP (MNXM162484) [side 1] = Octadecanoyl-ACP (MNXM162484) [side 2]
Mass and charge balanced. Transport between compartments.
Compounds:
- Octadecanoyl-ACP (MNXM162484; seedM:cpd15268)

The same reaction in each source database:
- ModelSEED: Octadecanoyl-ACP [outside] = Octadecanoyl-ACP [inside]

Names: Acyl-[acyl-carrier-protein] transporter, mitochondrial; Acyl-[acyl-carrier-protein] transporter; UAcyl_8_2; fatty-acyl-ACP transport

Source identifiers: ModelSEED rxn09758
MetaNetX MNXR136119
